# T-box(Pro) regulon

Organism: Clostridium tetani E88
Source: RegPrecise 3
Regulator type: RNA regulatory element
Size: 1 genes in 1 operons
Method: comparative genomics reconstruction; positions are relative to the first gene's start codon

Regulated operons:
Operon proS
  Element: TAAAGTGACTATGAT... at -250 (score 73.6)
  proS (CTC02625): Prolyl-tRNA synthetase (EC 6.1.1.15) ## Bacterial type

Biological process: Amino acid metabolism
Effector: Pro-tRNA
Regulator family: RF00230
Regulog: T-box(Pro) - Clostridiaceae
